SynGO synapse annotation of Kcna2
GO-CAM causal activity model. Organism: Rattus norvegicus.
Rationale: Voltage clamp experiments in the Calyx of Held using the specific blocker for Kv1.2 TsTX-Kalpha. Note that in this study the Kv1.2 channels are presynaptically very close to but not in the Calyx terminal. rule: NAS_MFCC-BP rationale: Protein has voltage-gated ion channel activity and is localized in teh presynaptic membrane (show with high-resolution technique). The inference to term 'voltage-gated ion channel activity involved in regulation of presynaptic membrane potential (GO:0099508)' is trivial and non-controversial. Pinf_CC: [P63142] SyNGO ID 183 (PMID:14614103, confocal). Experimental description: MM: p.28: Cochlear nucleus and brainstem slices (100-150 mm thick) were prepared as previously described (Rusznak et al. 1997; Dodson et al. 2002). 8-14 day old Wistar and Lister Hooded rats were killed by decapitation in accordance with the UK Animals -- Highlighted 15 Feb 2017

Annotated activities:
1. voltage-gated monoatomic ion channel activity involved in regulation of postsynaptic membrane potential, enabled by Kcna2 [author statement without traceable support, patch-clamp recording: PMID 12777451]
   occurs in: calyx of Held [PMID 12777451]
2. voltage-gated monoatomic ion channel activity involved in regulation of postsynaptic membrane potential, enabled by Kcna2 [author statement without traceable support, patch-clamp recording: PMID 12777451]
   occurs in: glutamatergic synapse (part of brainstem) [PMID 12777451]

Gene products: Kcna2